Curated chemical-gene interactions, Comparative Toxicogenomics Database
Organism: Azumapecten farreri

The compound binds to protein:
- AHR (PMID 30954654)

Compound: Tetrachlorodibenzodioxin (MeSH D013749)
